Mechanical Regulation of Apoptosis in the Cardiovascular System
Mechanical Regulation of Apoptosis in the Cardiovascular System. Zachary E. Goldblatt, et al. Ann Biomed Eng. ;49(1):75-97. PMC7775273, F5

Overview of apoptotic pathways. Apoptosis can be triggered by the intrinsic pathway (mitochondria mediated) or extrinsic pathway (receptor mediated). External factors, such as cytokines and infection, can initiate the extrinsic pathway, while internal factors, such as oxidative stress and radiation, can initiate the intrinsic pathway. The two pathways can interact with one another through mechanical and chemical signaling, and progress with activated caspases.

Possible Homo sapiens genes, matched automatically to the figure's text: TRADD, FADD, CASP10, CASP8, BID, CASP9, CASP3, CASP7
Possible Mus musculus genes, matched automatically to the figure's text: Fasl, Tradd, Fadd, Casp8, Bid, Casp9, Casp3, Casp7
